Pathway figure: Neuron-to-glia transcelullar aspartate efflux pathway for glial glutamate synthesis
Paper: Brain glutamine synthesis requires neuronal-born aspartate as amino donor for glial glutamate formation. Beatriz Pardo, et al. J Cereb Blood Flow Metab. 2011 Jan;31(1):90-101. PMC3049464, F4

Caption: Neuron-to-glia transcelullar aspartate efflux pathway for glial glutamate synthesis. Neuronal mitochondria are provided with Aralar/AGC1/Slc25a12 and the oxoglutarate carrier/OGC/Slc25a11 and carry out the malate-aspartate shuttle to transfer NADH reducing equivalents to the mitochondrial matrix. AGC1 is irreversible in polarized mitochondria and the main pathway of glutamate supply to the mitochondrial matrix. As cAST functions in the direction of glutamate formation in cells with an active malate-aspartate shuttle, mitochondria are the only site where aspartate is produced (in the mitochondrial aspartate aminotransferase reaction), and aspartate leaves the matrix through AGC1 to reach the cytosol. De novo glutamate synthesis in astroglial cells takes place in the cytosol in the cAST reaction with aspartate as amino-nitrogen donor to α-KG. A second amino group (possibly arising from ammonia itself formed in neurons in the phosphate-activated glutaminase reaction) is acquired in the glutamine synthetase reaction and glial glutamine is now transferred to neurons along the glutamate–glutamine cycle (not shown). Oxaloacetate (OAA) arising from the cAST reaction is converted to malate, and malate entry in glial mitochondria along the OGC provides an alternative pathway for redox transfer to mitochondria, which partly compensates for the lack of a malate-aspartate shuttle in brain astrocytes. In this way, equivalent transfer to astroglial mitochondria is stoichiometrically related to de novo glutamate production. Alternatively, malate formed in astroglial cytosol may be transferred back to neurons, as malate is released to a higher extent from cultured astrocytes than from cultured neurons () (not shown). The presence of mitochondria in the fine peridentritic processes of astrocytes () indicates astrocytic oxidative capability near synapses. This confirms the reports by the Nedergaard group () and suggests that astrocytes need not be predominately glycolytic to supply their energy during brain activation. Indeed, the labeling of Asp C3 (Supplementary Figure 4) by [1-13C]glucose and its dilution by unlabeled AcCoA in the [1,2-13C]acetate study indicates that astrocytes oxidize glucose and must have some redox carrier system. AGC, aspartate–glutamate carrier; Asp, aspartate; Gln, glutamine; Glu, glutamate; α-KG, α-ketoglutarate; Mal, malate; OAA, oxalacetic acid; OGC, α-ketoglutarate–malate carrier; Pyr, pyruvate.
